Phenindamine H1-Antihistamine Action
Source: PathBank, through Pathway Commons. Organism: Homo sapiens.
These relations were computed from reaction records, so a cited paper may support only one of the underlying steps.

Network:
- histamine affects HRH1 [PMID 2419744, 11238657, 12147327, 16354729, 18360087, 23333628].
- 1-phosphatidyl-1D-myo-inositol 4,5-bisphosphate is consumed under control of PLCB1 [PMID 11672421, 11752597, 15219998, 15343367, 17376402].
- 1-phosphatidyl-1D-myo-inositol 4,5-bisphosphate is used to produce 1D-myo-inositol 1,4,5-trisphosphate [PMID 7486687, 10579907, 11399424, 11672421, 11752597, 13678960 and 5 more]; 1,2-diacyl-sn-glycerol.
- PLCB1 controls production of 1D-myo-inositol 1,4,5-trisphosphate [PMID 1319997, 1328213, 1708307, 2558572, 3144974, 7683662 and 35 more]; 1,2-diacyl-sn-glycerol [PMID 1333955, 1374290, 1376928, 1599430, 1644792, 1705565 and 20 more].
- ITPR1 controls transport of the chemical calcium(2+) [PMID 1693919, 11413485, 12471263, 15545263, 16920709, 17429043 and 5 more].
- Found in complexes with one another: GNAQ, GNB1, GNG2, HRH1 [PMID 7972043, 9238069, 10518015, 15004227, 15782186, 16099817 and 3 more].
- GNAQ interacts with PLCB1 [PMID 11753430, 12193606, 16754659].
- NFKB1 interacts with PRKCB.

Genes (8): GNAQ, GNB1, GNG2, HRH1, ITPR1, NFKB1, PLCB1, PRKCB
Small molecules (5): 1,2-diacyl-sn-glycerol; 1-phosphatidyl-1D-myo-inositol 4,5-bisphosphate; 1D-myo-inositol 1,4,5-trisphosphate; calcium(2+); histamine